ITGB8 (integrin, beta 8)
Signalling relations curated in SPIKE. Organism: Homo sapiens.

- Member of: Integrins, beta (family)
- Interacts with: TGFB1 (IP) [PMID 16189514]